MNXR116042: (S)-mandelate dehydrogenase

Reaction: a reduced two electron carrier + phenylglyoxylate = (S)-mandelate + Acceptor
Not balanced or not checked.
Compounds:
- a reduced two electron carrier (MNXM36; metacycM:Donor-H2), H4*, charge 0, SMILES [H][*]([H])([H])[H]
- phenylglyoxylate (MNXM764; chebi:36656), C8H5O3, charge -1, SMILES O=C([O-])C(=O)C1=CC=CC=C1
- (S)-mandelate (MNXM726677; chebi:17756), C8H7O3, charge -1, SMILES O=C([O-])[C@@H](O)C1=CC=CC=C1
- Acceptor (MNXM8975; keggC:C00028)
EC numbers: 1.1.99.31 ((S)-mandelate dehydrogenase)

The same reaction in each source database:
- MetaCyc MANDELATE-DEHYDROGENASE-RXN: (S)-mandelate + an oxidized electron carrier => phenylglyoxylate + a reduced two electron carrier
- ModelSEED rxn20168 ((S)-mandelate dehydrogenase; (S)-2-hydroxy-2-phenylacetate:acceptor 2-oxidoreductase; MANDELATE-DEHYDROGENASE-RXN.c; MDH): (S)-Mandelate + Acceptor = Benzoylformate + Donor-H2
- ModelSEED rxn20169 ((S)-mandelate dehydrogenase; (S)-2-hydroxy-2-phenylacetate:acceptor 2-oxidoreductase; MANDELATE-DEHYDROGENASE-RXN.e; MDH): (S)-Mandelate + Acceptor = Benzoylformate + Donor-H2
